Inhibition of retinaldehyde dehydrogenase leads to population decline
Adverse outcome pathway 297, AOP-Wiki. Short name: retinaldehyde dehydrogenase inhibition,population decline
OECD status: Under Development

Abstract:
The present AOP is designed to estimate potential AO of fishes results from the retinaldehyde dehydrogenase (RALDH) inhibition. Visual impairment results from eye development of an embryonic cell might lead to population decline which is the potential endpoint. This AOP will provide a useful risk assessment tool for the toxic assessment of chemicals. Furthermore, this AOP can be applied to the prediction of eco-toxicity caused by the inhibition of RALDH.

Events in order:
1. Molecular initiating event: Retinaldehyde dehydrogenase inhibition [molecular level]
2. Key event: Decreased retinoic acid (RA) synthesis [cellular level]
3. Key event: Decreased plasma RA level [tissue level]
4. Key event: Altered, Photoreceptor patterning [cellular level]
5. Key event: Altered, Visual function [organ level]
6. Adverse outcome: Decrease, Population growth rate [population level]

Causal links:
- Retinaldehyde dehydrogenase inhibition leads to Decreased retinoic acid (RA) synthesis (adjacent, evidence high)
- Decreased retinoic acid (RA) synthesis leads to Decreased plasma RA level (adjacent, evidence high)
- Decreased plasma RA level leads to Altered, Photoreceptor patterning (adjacent, evidence high)
- Altered, Photoreceptor patterning leads to Altered, Visual function (adjacent, evidence moderate, quantitative understanding moderate)
- Altered, Visual function leads to Decrease, Population growth rate (adjacent, evidence low, quantitative understanding low)

Prototypical stressors: Disulphiram; Diethylaminobenzaldehyde; Citral; Paclobutrazol (CAS 76738-62-0); nitrofen (CAS 1836-75-5); 4-biphenyl carboxylic acid; Bisdiamine; SB-210661

Taxa (evidence): fish (moderate)
Life stages: Birth to < 1 month (moderate)
Sex: Mixed (moderate)

Background:
This adverse outcome pathway (AOP) represents the potential causative adverse outcomes (AOs) by inhibition of retinaldehyde dehydrogenase (RALDH), which is one of the crucial enzymes participating in retinol metabolism. The role of RALDH in retinol metabolism is to catalyze the chemical reaction converting retinal to retinoic acid (RA). The synthesized RA is associated with the cellular RA-binding protein (CRABP) and enters into the nucleus, and then bind to retinoic acid receptors (RARs) along with retinoid X receptors (RXRs) (Vilhais-Neto and Pourquié, 2008). The activated RARs and RXRs can act as target gene transcription factors regulating embryonic development in fishes (Perz-Edwards et al., 2011). Inhibition of RALDH can be caused by chemical inhibitors such as Disulphiram, Citral, Paclobutrazol, Diethylaminobenzaldehyde, Nitrofen, 4-biphenyl carboxylic acid, Bisdiamine, SB-210661 and etc. (Marsh-Armstrong et al., 1994; Chawla et al., 2018; Wang et al., 2017; Le et al., 2012; Mey et al., 2003). RALDH inhibition, the molecular initiating event (MIE) for this AOP, leads to decreased RA synthesis blocking the reaction converting retinal to RA in embryonic cells (Hyatt and Dowling, 1997; Molotkov et al., 2002; Le et al., 2012; Duester, 2009). Since RA is an essential activator for the RARs and RXRs-mediated gene transcription, low level of plasma RA leads to abnormal development in embryonic cells. A number of previous studies well-elucidated the abnormal developments by RA inhibition including visual function and eye development (Duester et al., 2009; Hyatt and Dowling, 1997; Hyatt et al., 1996; Kam et al., 2012; Le et al., 2012; Luo et al., 2006; Marsh-Armstrong et al., 1994; Matt et al., 2005; Wang et al., 2017), intestinal development (Nadauld et al., 2005), brain patterning and neurogenesis (Begemann et al., 2004; Niederreither and Dollé, 2008; Samarut et al., 2015), and heart development (Niederreither and Dollé, 2008; Samarut et al., 2015). The development of early embryonic cells of fishes plays an essential role in the organism’s young of year survival and adaptation in fluctuated environmental condition. The impact of the development of the optical elements of the eye by RALDH inhibition in fish population trajectory has not been clarified yet, although the importance of the visual function of fishes previously mentioned by previous studies (Fernald, 1984; Sandström, 1999). Acknowledgements: This research was supported by the National Research Council of Science & Technology(NST) grant by the Korea government (MSIP) (No. CAP-17-01-KIST Europe)

Regulatory relevance (Decrease, Population growth rate):
Maintenance of sustainable fish and wildlife populations (i.e., adequate to ensure long-term delivery of valued ecosystem services) is a widely accepted regulatory goal upon which risk assessments and risk management decisions are based.

Overall assessment:
This AOP is under development supported by the National Research Council of Science & Technology (NST) grant by the Korea government (MSIP) (No. CAP-17-01-KIST Europe) and P11911.
To do | Expected duration
Building the AOP frame | Development of KEs | 3 month
Production of experimental data | 18 month
Overall assessment of the AOP | Biological domain of applicability | 3 month
Essentiality of all KEs | 3 month
Evidence supporting all KERs | 5 month
Quantitative WoE considerations | 5 month
Quantitative understanding for each KER | 6 month

Potential applications:
The roles of RALDH play in sensory perception of fish mating opportunities via their presence in the visual functions. Significantly, the AO (population decline) can apply to IATA by dysfunction of the retinoid in reproduction in the aquatic environment. It can be applied to retinoid effects on a central nervous system within the OECD EDTA

References:
- Chawla, B., Swain, W., Williams, A. L., & Bohnsack, B. L. (2018). Retinoic Acid Maintains Function of Neural Crest–Derived Ocular and Craniofacial Structures in Adult Zebrafish. Investigative ophthalmology & visual science, 59(5), 1924-1935.
- Duester, G. (2009). Keeping an eye on retinoic acid signaling during eye development. Chemico-biological interactions, 178(1-3), 178-181.
- Fernald, R. D. (1984). Vision and Behavior in an African Cichlid fish: Combining behavioral and physiological analyses reveals how good vision is maintained during rapid growth of the eyes. American Scientist, 72(1), 58-65.
- Hyatt, G. A., Schmitt, E. A., Marsh-Armstrong, N., McCaffery, P., Drager, U. C., & Dowling, J. E. (1996). Retinoic acid establishes ventral retinal characteristics. Development, 122(1), 195-204.
- Hyatt, G. A., & Dowling, J. E. (1997). Retinoic acid. A key molecule for eye and photoreceptor development. Investigative ophthalmology & visual science, 38(8), 1471-1475.
- Kam, R. K. T., Deng, Y., Chen, Y., & Zhao, H. (2012). Retinoic acid synthesis and functions in early embryonic development. Cell & bioscience, 2(1), 11.
- Le, H. G. T., Dowling, J. E., & Cameron, D. J. (2012). Early retinoic acid deprivation in developing zebrafish results in microphthalmia. Visual neuroscience, 29(4-5), 219-228.
- Luo, T., Sakai, Y., Wagner, E., & Dräger, U. C. (2006). Retinoids, eye development, and maturation of visual function. Journal of neurobiology, 66(7), 677-686.
- Marsh-Armstrong, N., McCaffery, P., Gilbert, W., Dowling, J. E., & Dräger, U. C. (1994). Retinoic acid is necessary for development of the ventral retina in zebrafish. Proceedings of the National Academy of Sciences, 91(15), 7286-7290.
- Matt, N., Dupé, V., Garnier, J. M., Dennefeld, C., Chambon, P., Mark, M., & Ghyselinck, N. B. (2005). Retinoic acid-dependent eye morphogenesis is orchestrated by neural crest cells. Development, 132(21), 4789-4800.
- Mey, J., Babiuk, R. P., Clugston, R., Zhang, W., & Greer, J. J. (2003). Retinal dehydrogenase-2 is inhibited by compounds that induce congenital diaphragmatic hernias in rodents. The American journal of pathology, 162(2), 673-679.
- Molotkov, A., et al. (2002). Stimulation of retinoic acid production and growth by ubiquitously expressed alcohol dehydrogenase Adh3. Proceedings of the National Academy of Sciences, 99(8), 5337-5342.
- Perz-Edwards, A., Hardison, N. L., & Linney, E. (2001). Retinoic acid-mediated gene expression in transgenic reporter zebrafish. Developmental biology, 229(1), 89-101.
- Sandström, A. (1999). Visual ecology of fish–a review with special reference to percids. Fiskeriverket rapport, 2, 45-80.
- Vilhais-Neto, G. C., & Pourquié, O. (2008). Retinoic acid. Current Biology, 18(5), R191-R192.
- Wang, W. D., Hsu, H. J., Li, Y. F., & Wu, C. Y. (2017). Retinoic acid protects and rescues the development of zebrafish embryonic retinal photoreceptor cells from exposure to paclobutrazol. International journal of molecular sciences, 18(1), 130.